MNXR183786: reaction in the MetaNetX namespace

Reaction: 2 ACP + deoxypseudomonate B = a 9-hydroxynonanoyl-[acp] + a (2E)-3-methyl-4-[(2S,3R,4S,5R)-3,4,5-trihydroxy-5-[(2E,4R,5S)-5-hydroxy-4-methylhex-2-en-1-yl]oxan-2-yl]but-2-enoyl-[acp] + H2O
Not balanced or not checked.
Compounds:
- ACP (MNXM740696; seedM:cpd11493)
- deoxypseudomonate B (MNXM819124; metacycM:CPD-21464), C26H43O9, charge -1, SMILES C/C(=C\C(=O)OCCCCCCCCC(=O)[O-])C[C@@H]1OC[C@](O)(C/C=C/[C@@H](C)[C@H](C)O)[C@@H](O)[C@H]1O
- a 9-hydroxynonanoyl-[acp] (MNXM743775; metacycM:9-Hydroxynonanoyl-ACP), C23H41N3O10PS*2, charge -1, SMILES [*]N[C@@H](COP(=O)([O-])OCC(C)(C)[C@@H](O)C(=O)NCCC(=O)NCCSC(=O)CCCCCCCCO)C([*])=O
- a (2E)-3-methyl-4-[(2S,3R,4S,5R)-3,4,5-trihydroxy-5-[(2E,4R,5S)-5-hydroxy-4-methylhex-2-en-1-yl]oxan-2-yl]but-2-enoyl-[acp] (MNXM743875; metacycM:Deoxy-MupW-Product), C31H51N3O14PS*2, charge -1, SMILES [*]N[C@@H](COP(=O)([O-])OCC(C)(C)[C@@H](O)C(=O)NCCC(=O)NCCSC(=O)/C=C(\C)C[C@@H]1OC[C@](O)(C/C=C/[C@@H](C)[C@H](C)O)[C@@H](O)[C@H]1O)C([*])=O
- H2O (WATER; mnx:WATER), H2O, charge 0, SMILES [H]O[H]

The same reaction in each source database:
- ModelSEED rxn40988: H2O + Deoxy-MupW-Product + 9-Hydroxynonanoyl-ACP = H+ + 2 ACP + deoxypseudomonate B
